# pregnenolone,NADPH-hemoprotein reductase:oxygen oxidoreductase (17alpha-hydroxylating)
KEGG reaction R03783

Equation:
Pregnenolone + [Reduced NADPH---hemoprotein reductase] + Oxygen <=> 17alpha-Hydroxypregnenolone + [Oxidized NADPH---hemoprotein reductase] + H2O

Compounds:
* H2O (C00001, H2O)
* Oxygen (C00007, O2)
* Pregnenolone (C01953, C21H32O2)
* [Reduced NADPH---hemoprotein reductase] (C03024)
* [Oxidized NADPH---hemoprotein reductase] (C03161)
* 17alpha-Hydroxypregnenolone (C05138, C21H32O3)

Substrate-product pairs:
* Pregnenolone / 17alpha-Hydroxypregnenolone (RC00660)

Pathways:
* Steroid hormone biosynthesis (map00140)
* Metabolic pathways (map01100)

Modules:
* C19/C18-Steroid hormone biosynthesis, pregnenolone => androstenedione => estrone (M00110)
* C19-Steroid hormone biosynthesis, pregnenolone => testosterone => dihydrotestosterone (M00976)
* C19-Steroid hormone biosynthesis (androgen backdoor pathway), pregnenolone => androsterone => dihydrotestosterone (M00977)

Enzymes:
* 1.14.99.10 Transferred to (EC 1.14.14.19)

Orthologs:
* steroid 17alpha-monooxygenase / 17alpha-hydroxyprogesterone deacetylase (CYP17A, K00512): human CYP17A1

Cross-references:
* RHEA: 50239

References:
* Nakajin S and Hall PF. Microsomal cytochrome P-450 from neonatal pig testis. Purification and properties of A C21 steroid side-chain cleavage system (17 alpha-hydroxylase-C17,20 lyase). J Biol Chem 256:3871-6 (1981) PMID:6971291
* Gilep AA et al. Molecular cloning and heterologous expression in E. coli of cytochrome P45017alpha. Comparison of structural and functional properties of substrate-specific cytochromes P450 from different species. Biochemistry (Mosc) 68:86-98 (2003) PMID:12693981
